SLC1A3 (Homo sapiens): relations recorded in HumanCyc
Pathway Commons derived these pairs by rule from the database's reactions. Any PMIDs belong to those reactions, and may not test the pair.

SLC1A3 catalyses a step that follows the step catalysed by ATP1A1 [PMID 2430951, 2477373, 2559024, 2838329, 7521911, 7791878 and 15 more]; ATP1A2 [PMID 2430951, 2477373, 2559024, 2838329, 7521911, 7791878 and 15 more]; ATP1A3 [PMID 2430951, 2477373, 2559024, 2838329, 7521911, 7791878 and 15 more]; ATP1A4 [PMID 2430951, 2477373, 2559024, 2838329, 7521911, 7791878 and 15 more]; ATP1B1 [PMID 2430951, 2477373, 2559024, 2838329, 7521911, 7791878 and 15 more]; ATP1B2 [PMID 2430951, 2477373, 2559024, 2838329, 7521911, 7791878 and 15 more]; ATP1B3 [PMID 2430951, 2477373, 2559024, 2838329, 7521911, 7791878 and 15 more]; FXYD2 [PMID 2430951, 2477373, 2559024, 2838329, 7521911, 7791878 and 15 more]; NKAIN1; NKAIN2; NKAIN3; NKAIN4; SLC24A2; SLC24A3; SLC24A4; SLC24A5 [PMID 7521911, 7791878, 7859077, 9108121, 11242046, 16116111 and 3 more]; SLC3A2 [PMID 7358676, 11242046, 11417227, 14730707, 15151999, 16116111 and 1 more]; SLC7A11 [PMID 7358676, 11242046, 11417227, 14730707, 15151999, 16116111 and 1 more]; SLC8A1; SLC8A2.
SLC1A3 catalyses a step that precedes the step catalysed by ABAT; ATP1A1 [PMID 2430951, 2477373, 2559024, 2838329, 7521911, 7791878 and 14 more]; ATP1A2 [PMID 2430951, 2477373, 2559024, 2838329, 7521911, 7791878 and 14 more]; ATP1A3 [PMID 2430951, 2477373, 2559024, 2838329, 7521911, 7791878 and 14 more]; ATP1A4 [PMID 2430951, 2477373, 2559024, 2838329, 7521911, 7791878 and 14 more]; ATP1B1 [PMID 2430951, 2477373, 2559024, 2838329, 7521911, 7791878 and 14 more]; ATP1B2 [PMID 2430951, 2477373, 2559024, 2838329, 7521911, 7791878 and 14 more]; ATP1B3 [PMID 2430951, 2477373, 2559024, 2838329, 7521911, 7791878 and 14 more]; EARS2; EPRS1 [PMID 8188258, 11242046, 14730707, 16116111, 24578174]; FPGS [PMID 1409616, 8662720, 11242046, 14730707, 16116111, 24578174]; FXYD2 [PMID 2430951, 2477373, 2559024, 2838329, 7521911, 7791878 and 14 more]; GAD1 [PMID 10673368, 11242046, 14691540, 14730707, 16116111, 16759710 and 2 more]; GAD2 [PMID 10673368, 11242046, 14691540, 14730707, 16116111, 16759710 and 2 more]; GCLC [PMID 7826375, 9675072, 10515893, 10733484, 11242046, 12663448 and 4 more]; GCLM [PMID 7826375, 9675072, 10515893, 10733484, 11242046, 12663448 and 4 more]; GLUL [PMID 8551033, 9359847, 11242046, 14730707, 16116111, 16267323 and 3 more]; GOT1 [PMID 7460273, 27827456]; GOT1L1; GPT [PMID 1931970, 9119391, 11242046, 11863375, 14730707, 16116111 and 1 more]; GPT2 [PMID 11863375]; NAGS [PMID 7126172]; NKAIN1; NKAIN2; NKAIN3.
SLC1A3 catalyses a step that precedes the step catalysed by NKAIN4; PSAT1 [PMID 11242046, 12633500, 14730707, 16116111, 24578174]; RIMKLA [PMID 11242046, 14730707, 16116111, 20657015, 21454531, 21644997 and 1 more]; SLC17A6 [PMID 8632143, 11242046, 11698620, 12151341, 14730707, 16116111 and 1 more]; SLC17A7 [PMID 8632143, 11001057, 11242046, 11698620, 12151341, 14730707 and 3 more]; SLC17A8 [PMID 8632143, 11242046, 11698620, 12151341, 14730707, 16116111 and 2 more]; SLC24A2; SLC24A3; SLC24A4; SLC24A5 [PMID 7521911, 7791878, 7859077, 9108121, 11242046, 16116111 and 4 more]; SLC3A2 [PMID 7358676, 11242046, 11417227, 14730707, 15151999, 16116111 and 1 more]; SLC7A11 [PMID 7358676, 11242046, 11417227, 14730707, 15151999, 16116111 and 1 more]; SLC8A1; SLC8A2.
SLC1A3 controls transport of the chemical L-glutamate(1-) [PMID 7521911, 7791878, 7859077, 9108121, 11242046, 14730707 and 2 more]; sodium(1+) [PMID 7521911, 7791878, 7859077, 9108121, 11242046, 16116111 and 1 more].